Organism: Homo sapiens

Regulation collected from pathway and interaction resources:
1. BMP4 (Bone morphogenetic protein 4) acts on [this gene product] [Cellinker, HPRD; PMID 24614542, 15039429]
2. AMH (Anti-Muellerian hormone) acts on [this gene product] [Cellinker; PMID 24614542]
3. CTNNB1 (Catenin beta-1) induces transcription of [this gene product] [TFactS; PMID 17222801]
4. E2F4 (Transcription factor E2F4) regulates transcription of [this gene product] [HTRIdb; PMID 17531812]
5. FOXP3 (Forkhead box protein P3) regulates transcription of [this gene product] [HTRIdb; PMID 20554955]
6. hsa-miR-103a-3p targets the mRNA of [this gene product] [miRTarBase; PMID 35619575]

Intercellular roles and location: extracellular, ligand, ligand regulator, plasma membrane, receptor, secreted

Target: GREM2
Identifier: Q9H772
Protein name: Gremlin-2